Molecular pathways associated with CD133
Cancer stem cells in colorectal cancer from pathogenesis to therapy: Controversies and perspectives. Caterina Fanali, et al. World J Gastroenterol. 2014 Jan 28;20(4):923-942. PMC3921545, Figure 8

Potential molecular pathways associated with CD133. The phosphorylation of the tyrosine 828 is involved in the binding to p85 (PI3K regulatory subunit) and in the subsequent activation of PI3K/Akt pathway, which, finally, promotes the self-renewal and tumor formation of CSCs. CSCs: Cancer stem cells.

Automatic matches of the figure's words to Homo sapiens gene names (unchecked): PIK3CB, PIK3R4, PIK3CD, PIK3R5, PIK3CG, PROM1, AKT1, AKT2, PIK3CA, SART3, PIK3R6, SRC, AKT3, PIK3R3
